A KEGG ortholog group

Pathways:
* Axon regeneration (map04361)

Diseases:
* Syndromic neurodevelopmental disorder (H02459)
* Lessel-Kreienkamp syndrome (H02651)

Functional classification:
* KEGG Orthology (KO) > Brite Hierarchies > Protein families: genetic information processing > Messenger RNA biogenesis
* KEGG Orthology (KO) > Brite Hierarchies > Protein families: genetic information processing > Chromosome and associated proteins
* Messenger RNA biogenesis > Eukaryotic type > mRNA surveillance and transport factors > mRNA cycle factors > Common to processing body (P body) and stress granule
* Chromosome and associated proteins > Eukaryotic type > Gene silencing > RISC (RNA-induced silencing complex)
* Chromosome and associated proteins > Eukaryotic type > Gene silencing > RNA interference (RNAi) pathway > RITS (RNA-induced transcriptional silencing) complex
* Chromosome and associated proteins > Eukaryotic type > Gene silencing > microRNA pathway > RISC loading complex

Name of this ortholog: eukaryotic translation initiation factor 2C
KEGG ortholog K11593
Symbol: ELF2C, AGO

Genes in model organisms:
* Homo sapiens (human): AGO3, AGO4, AGO1, AGO2
* Mus musculus (house mouse): Ago3, Ago1, Ago2, Ago4
* Drosophila melanogaster (fruit fly): AGO1, AGO2
* Caenorhabditis elegans (nematode): alg-1, ergo-1, alg-2
* Arabidopsis thaliana (thale cress): AGO2, AGO3, AGO1, AGO7, AGO4, AGO5, AGO6, AT5G21030, AGO9, AGO10
* Rattus norvegicus (rat): Ago4, Ago3, Ago1, Ago2
* Danio rerio (zebrafish): ago4, ago3a, ago3b, ago2, ago1
* Schizosaccharomyces pombe (fission yeast): ago1
* Oryza sativa japonica (Japanese rice): 107275269, 4324436, AGO4A, AGO17, AGO1A, AGO1, AGO7, 4333733, 4334374, MEAL1, AGO4B, AGO2, AGO1D, AGO14, 4342886, AGO18, OsPNH1, AGO1B

References:
* Janowski BA et al. Involvement of AGO1 and AGO2 in mammalian transcriptional silencing. Nat Struct Mol Biol 13:787-92 (2006) doi:10.1038/nsmb1140
* Liu J et al. Argonaute2 is the catalytic engine of mammalian RNAi. Science 305:1437-41 (2004) doi:10.1126/science.1102513
* Verdel A et al. RNAi-mediated targeting of heterochromatin by the RITS complex. Science 303:672-6 (2004) doi:10.1126/science.1093686
* Koesters R et al. Human eukaryotic initiation factor EIF2C1 gene: cDNA sequence, genomic organization, localization to chromosomal bands 1p34-p35, and expression. Genomics 61:210-8 (1999) doi:10.1006/geno.1999.5951
